# Cleavage and polyadenylation specific factor subunits
Organism: Homo sapiens
Source: HGNC, mainclass

Members (6):
- CPSF1, CPSF2, CPSF3, CPSF4, FIP1L1, WDR33